Curated model of A. baumannii ATCC 19606 (BioModels MODEL2406250008): Crotonate fermentation
Organism: Acinetobacter baumannii ATCC 19606 = CIP 70.34 = JCM 6841
2 reactions and 2 genes.

- Butyric acid + NAD+ <=> Crotonate + NADH + H+ in the cytoplasm. Butanoate:NAD+ delta2-oxidoreductase, encoded by PROKKA_02728 or PROKKA_00038.
- Crotonate + Acetyl-CoA => Crotonoyl-CoA + Acetate in the cytoplasm. Acetyl-CoA:Crotonate CoA transferase (EC 2.8.3.-), no gene assigned.

Genes: PROKKA_02728, PROKKA_00038